ylxS to rbfA operon
Bacillus subtilis 168, SubtiWiki

Genes in order:
1. ylxS (BSU_16590): unknown
2. nusA (BSU_16600): transcription termination factor
3. ylxR
4. ylxQ
5. infB (BSU_16630): initiation factor IF-2
6. ylxP (BSU_16640): unknown
7. rbfA (BSU_16650): ribosome-binding factor A

Attenuation: nusA
Sigma factor: sigA, sigB
Negative regulation: stringent response
